Curated chemical-gene interactions, Comparative Toxicogenomics Database
Organism: Setaria cervi

Effects on cell and tissue processes:
- [oxophenylarsine affects glutathione metabolic process] which results in decreased abundance of the compound (PMID 26965172)

Compound: Glutathione (MeSH D005978)
